glutamyl-tRNA reductase
Rhea reaction RHEA:12344 (part 2 of 2)

- Methanococcus maripaludis (strain C6 / ATCC BAA-1332): hemA, Glutamyl-tRNA reductase (A9A8K3; by sequence model)
- Methanococcus maripaludis (strain C7 / ATCC BAA-1331): hemA, Glutamyl-tRNA reductase (A6VI77; by sequence model)
- Methanococcus maripaludis (strain DSM 14266 / JCM 13030 / NBRC 101832 / S2 / LL): hemA, Glutamyl-tRNA reductase (Q6M130; by sequence model)
- Methanococcus vannielii (strain ATCC 35089 / DSM 1224 / JCM 13029 / OCM 148 / SB): hemA, Glutamyl-tRNA reductase (A6UR78; by sequence model)
- Methanocorpusculum labreanum (strain ATCC 43576 / DSM 4855 / Z): hemA, Glutamyl-tRNA reductase (A2SQU1; by sequence model)
- Methanoculleus marisnigri (strain ATCC 35101 / DSM 1498 / JR1): hemA, Glutamyl-tRNA reductase (A3CU63; by sequence model)
- Methanopyrus kandleri (strain AV19 / DSM 6324 / JCM 9639 / NBRC 100938): hemA, Glutamyl-tRNA reductase (Q9UXR8)
- Methanoregula boonei (strain DSM 21154 / JCM 14090 / 6A8): hemA, Glutamyl-tRNA reductase (A7I7P5; by sequence model)
- Methanosarcina acetivorans (strain ATCC 35395 / DSM 2834 / JCM 12185 / C2A): hemA, Glutamyl-tRNA reductase (Q8TT60; by sequence model)
- Methanosarcina barkeri (strain Fusaro / DSM 804): hemA, Glutamyl-tRNA reductase (Q46CH3; by sequence model)
- Methanosarcina mazei (strain ATCC BAA-159 / DSM 3647 / Goe1 / Go1 / JCM 11833 / OCM 88) (Methanosarcina frisia): hemA, Glutamyl-tRNA reductase (Q8PW60; by sequence model)
- Methanosphaera stadtmanae (strain ATCC 43021 / DSM 3091 / JCM 11832 / MCB-3): hemA, Glutamyl-tRNA reductase (Q2NEH4; by sequence model)
- Methanospirillum hungatei JF-1 (strain ATCC 27890 / DSM 864 / NBRC 100397 / JF-1): hemA, Glutamyl-tRNA reductase (Q2FTL0; by sequence model)
- Methanothermobacter thermautotrophicus (strain ATCC 29096 / DSM 1053 / JCM 10044 / NBRC 100330 / Delta H) (Methanobacterium thermoautotrophicum): hemA, Glutamyl-tRNA reductase (O27093; by sequence model)
- Methanothrix thermoacetophila (strain DSM 6194 / JCM 14653 / NBRC 101360 / PT) (Methanosaeta thermophila): hemA, Glutamyl-tRNA reductase (A0B577; by sequence model)
- Methylibium petroleiphilum (strain ATCC BAA-1232 / LMG 22953 / PM1): hemA, Glutamyl-tRNA reductase (A2SD47; by sequence model)
- Methylobacillus flagellatus (strain ATCC 51484 / DSM 6875 / VKM B-1610 / KT): hemA, Glutamyl-tRNA reductase (Q1GYE9; by sequence model)
- Methylococcus capsulatus (strain ATCC 33009 / NCIMB 11132 / Bath): hemA, Glutamyl-tRNA reductase (Q60A20; by sequence model)
- Micrococcus luteus (strain ATCC 4698 / DSM 20030 / JCM 1464 / CCM 169 / CCUG 5858 / IAM 1056 / NBRC 3333 / NCIMB 9278 / NCTC 2665 / VKM Ac-2230) (Micrococcus lysodeikticus): hemA, Glutamyl-tRNA reductase (C5CB93; by sequence model)
- Microcystis aeruginosa (strain NIES-843 / IAM M-2473): hemA, Glutamyl-tRNA reductase (B0JKN4; by sequence model)
- Moorella thermoacetica (strain ATCC 39073 / JCM 9320): hemA, Glutamyl-tRNA reductase (Q2RJ25; by sequence model)
- Mycobacterium avium (strain 104): hemA, Glutamyl-tRNA reductase (A0QLI1; by sequence model)
- Mycobacterium bovis (strain ATCC BAA-935 / AF2122/97): hemA, Glutamyl-tRNA reductase (P64329; by sequence model)
- Mycobacterium bovis (strain BCG / Pasteur 1173P2): hemA, Glutamyl-tRNA reductase (A1KFY5; by sequence model)
- Mycobacterium bovis (strain BCG / Tokyo 172 / ATCC 35737 / TMC 1019): hemA, Glutamyl-tRNA reductase (C1AKI9; by sequence model)
- Mycobacterium leprae (strain TN): hemA, Glutamyl-tRNA reductase (P46724; by sequence model)
- Mycobacterium sp. (strain JLS): hemA, Glutamyl-tRNA reductase (A3PUA3; by sequence model)
- Mycobacterium sp. (strain KMS): hemA, Glutamyl-tRNA reductase (A1UAP7; by sequence model)
- Mycobacterium sp. (strain MCS): hemA, Glutamyl-tRNA reductase (Q1BE87; by sequence model)
- Mycobacterium tuberculosis (strain ATCC 25177 / H37Ra): hemA, Glutamyl-tRNA reductase (A5TZN9; by sequence model)
- Mycobacterium tuberculosis (strain ATCC 25618 / H37Rv): hemA, Glutamyl-tRNA reductase (P9WMP7; by sequence model)
- Mycobacterium tuberculosis (strain CDC 1551 / Oshkosh): hemA, Glutamyl-tRNA reductase (P9WMP6; by sequence model)
- Mycobacterium ulcerans (strain Agy99): hemA, Glutamyl-tRNA reductase (A0PW28; by sequence model)
- Mycobacteroides abscessus (strain ATCC 19977 / DSM 44196 / CCUG 20993 / CIP 104536 / JCM 13569 / NCTC 13031 / TMC 1543 / L948) (Mycobacterium abscessus): hemA, Glutamyl-tRNA reductase (B1MHI6; by sequence model)
- Mycolicibacterium gilvum (strain PYR-GCK) (Mycobacterium gilvum (strain PYR-GCK)): hemA, Glutamyl-tRNA reductase (A4T341; by sequence model)
- Mycolicibacterium paratuberculosis (strain ATCC BAA-968 / K-10) (Mycobacterium paratuberculosis): hemA, Glutamyl-tRNA reductase (Q73SS1; by sequence model)
- Mycolicibacterium smegmatis (strain ATCC 700084 / mc(2)155) (Mycobacterium smegmatis): hemA, Glutamyl-tRNA reductase (A0QR17; by sequence model)
- Mycolicibacterium vanbaalenii (strain DSM 7251 / JCM 13017 / BCRC 16820 / KCTC 9966 / NRRL B-24157 / PYR-1) (Mycobacterium vanbaalenii): hemA, Glutamyl-tRNA reductase (A1T3D2; by sequence model)
- Myxococcus xanthus (strain DK1622): hemA, Glutamyl-tRNA reductase (Q1D8Z9; by sequence model)
- Natranaerobius thermophilus (strain ATCC BAA-1301 / DSM 18059 / JW/NM-WN-LF): hemA, Glutamyl-tRNA reductase (B2A1G4; by sequence model)
- Natronomonas pharaonis (strain ATCC 35678 / DSM 2160 / CIP 103997 / JCM 8858 / NBRC 14720 / NCIMB 2260 / Gabara) (Halobacterium pharaonis): hemA, Glutamyl-tRNA reductase (Q3ING1; by sequence model)
- Neisseria gonorrhoeae (strain ATCC 700825 / FA 1090): hemA, Glutamyl-tRNA reductase (Q9ZHD6; by sequence model)
- Neisseria gonorrhoeae (strain NCCP11945): hemA, Glutamyl-tRNA reductase (B4RNE5; by sequence model)
- Neisseria meningitidis serogroup A / serotype 4A (strain DSM 15465 / Z2491): hemA, Glutamyl-tRNA reductase (P0A0T7; by sequence model)
- Neisseria meningitidis serogroup B (strain ATCC BAA-335 / MC58): hemA, Glutamyl-tRNA reductase (P56994; by sequence model)
- Neisseria meningitidis serogroup C: hemA, Glutamyl-tRNA reductase (P0A0T8; by sequence model)
- Neisseria meningitidis serogroup C (strain 053442): hemA, Glutamyl-tRNA reductase (A9M2B8; by sequence model)
- Neisseria meningitidis serogroup C / serotype 2a (strain ATCC 700532 / DSM 15464 / FAM18): hemA, Glutamyl-tRNA reductase (A1KSI5; by sequence model)
- Nitratidesulfovibrio vulgaris (strain ATCC 29579 / DSM 644 / CCUG 34227 / NCIMB 8303 / VKM B-1760 / Hildenborough) (Desulfovibrio vulgaris): hemA, Glutamyl-tRNA reductase (Q72C23; by sequence model)
- Nitratidesulfovibrio vulgaris (strain DP4) (Desulfovibrio vulgaris): hemA, Glutamyl-tRNA reductase (A1VDW9; by sequence model)
- Nitratidesulfovibrio vulgaris (strain DSM 19637 / Miyazaki F) (Desulfovibrio vulgaris): hemA, Glutamyl-tRNA reductase (Q9KW52; by sequence model)
- Nitratiruptor sp. (strain SB155-2): hemA, Glutamyl-tRNA reductase (A6Q3S5; by sequence model)
- Nitrosococcus oceani (strain ATCC 19707 / BCRC 17464 / JCM 30415 / NCIMB 11848 / C-107): hemA, Glutamyl-tRNA reductase (Q3JDR3; by sequence model)
- Nitrosomonas europaea (strain ATCC 19718 / CIP 103999 / KCTC 2705 / NBRC 14298): hemA, Glutamyl-tRNA reductase (Q82TH3; by sequence model)
- Nitrosomonas eutropha (strain DSM 101675 / C91 / Nm57): hemA, Glutamyl-tRNA reductase (Q0AHU2; by sequence model)
- Nitrosospira multiformis (strain ATCC 25196 / NCIMB 11849 / C 71): hemA, Glutamyl-tRNA reductase (Q2Y5P2; by sequence model)
- Nocardia farcinica (strain IFM 10152): hemA, Glutamyl-tRNA reductase (Q5YP69; by sequence model)
- Nocardioides sp. (strain ATCC BAA-499 / JS614): hemA1, Glutamyl-tRNA reductase 1 (A1SE01; by sequence model); hemA2, Glutamyl-tRNA reductase 2 (A1SI37; by sequence model)
- Nostoc punctiforme (strain ATCC 29133 / PCC 73102): hemA, Glutamyl-tRNA reductase (B2J5E4; by sequence model)
- Nostoc sp. (strain PCC 7120 / SAG 25.82 / UTEX 2576): hemA, Glutamyl-tRNA reductase (O08393; by sequence model)
- Oceanobacillus iheyensis (strain DSM 14371 / CIP 107618 / JCM 11309 / KCTC 3954 / HTE831): hemA, Glutamyl-tRNA reductase (Q8EPM7; by sequence model)
- Oleidesulfovibrio alaskensis (strain ATCC BAA-1058 / DSM 17464 / G20) (Desulfovibrio alaskensis): hemA, Glutamyl-tRNA reductase (Q30ZS4; by sequence model)
- Oryza sativa subsp. indica (Rice): OsI_033071, Glutamyl-tRNA reductase, chloroplastic (A2Z928)
- Oryza sativa subsp. japonica (Rice): Os10g0502400, Glutamyl-tRNA reductase, chloroplastic (P0C587)
- Paenarthrobacter aurescens (strain TC1): hemA, Glutamyl-tRNA reductase (A1R8A6; by sequence model)
- Paenibacillus macerans (Bacillus macerans): hemA, Glutamyl-tRNA reductase (O69108; by sequence model)
- Paraburkholderia phymatum (strain DSM 17167 / CIP 108236 / LMG 21445 / STM815) (Burkholderia phymatum): hemA, Glutamyl-tRNA reductase (B2JHK7; by sequence model)
- Paraburkholderia phytofirmans (strain DSM 17436 / LMG 22146 / PsJN) (Burkholderia phytofirmans): hemA, Glutamyl-tRNA reductase (B2SZ26; by sequence model)
- Paraburkholderia xenovorans (strain LB400): hemA, Glutamyl-tRNA reductase (Q13TU3; by sequence model)
- Paracidovorax citrulli (strain AAC00-1) (Acidovorax citrulli): hemA, Glutamyl-tRNA reductase (A1TTC3; by sequence model)
- Parafrankia sp. (strain EAN1pec): hemA, Glutamyl-tRNA reductase (A8LDG7; by sequence model)
- Parasynechococcus marenigrum (strain WH8102): hemA, Glutamyl-tRNA reductase (Q7U769; by sequence model)
- Pasteurella multocida (strain Pm70): hemA, Glutamyl-tRNA reductase (P95525; by sequence model)
- Pectobacterium atrosepticum (strain SCRI 1043 / ATCC BAA-672) (Erwinia carotovora subsp. atroseptica): hemA, Glutamyl-tRNA reductase (Q6D552; by sequence model)
- Pectobacterium carotovorum subsp. carotovorum (strain PC1): hemA, Glutamyl-tRNA reductase (C6DHY2; by sequence model)
- Pelobacter propionicus (strain DSM 2379 / NBRC 103807 / OttBd1): hemA, Glutamyl-tRNA reductase (A1AUE9; by sequence model)
- Pelodictyon phaeoclathratiforme (strain DSM 5477 / BU-1): hemA, Glutamyl-tRNA reductase (B4SFI3; by sequence model)
- Pelotomaculum thermopropionicum (strain DSM 13744 / JCM 10971 / SI): hemA, Glutamyl-tRNA reductase (A5D3L4; by sequence model)
- Persephonella marina (strain DSM 14350 / EX-H1): hemA, Glutamyl-tRNA reductase (C0QS44; by sequence model)
- Photobacterium profundum (strain SS9): hemA, Glutamyl-tRNA reductase (Q6LNB3; by sequence model)
- Photorhabdus laumondii subsp. laumondii (strain DSM 15139 / CIP 105565 / TT01) (Photorhabdus luminescens subsp. laumondii): hemA, Glutamyl-tRNA reductase (Q7N587; by sequence model)
- Picosynechococcus sp. (strain ATCC 27264 / PCC 7002 / PR-6) (Agmenellum quadruplicatum): hemA, Glutamyl-tRNA reductase (B1XLK6; by sequence model)
- Picrophilus torridus (strain ATCC 700027 / DSM 9790 / JCM 10055 / NBRC 100828 / KAW 2/3): hemA, Glutamyl-tRNA reductase (Q6L0J9; by sequence model)
- Polaromonas naphthalenivorans (strain CJ2): hemA, Glutamyl-tRNA reductase (A1VKB7; by sequence model)
- Polaromonas sp. (strain JS666 / ATCC BAA-500): hemA, Glutamyl-tRNA reductase (Q12F85; by sequence model)
- Polynucleobacter asymbioticus (strain DSM 18221 / CIP 109841 / QLW-P1DMWA-1) (Polynucleobacter necessarius subsp. asymbioticus): hemA, Glutamyl-tRNA reductase (A4SV44; by sequence model)
- Priestia megaterium (Bacillus megaterium): hemA, Glutamyl-tRNA reductase (Q8GCB0; by sequence model)
- Prochlorococcus marinus (strain AS9601): hemA, Glutamyl-tRNA reductase (A2BQQ3; by sequence model)
- Prochlorococcus marinus (strain MIT 9211): hemA, Glutamyl-tRNA reductase (A9BAR3; by sequence model)
- Prochlorococcus marinus (strain MIT 9215): hemA, Glutamyl-tRNA reductase (A8G4E6; by sequence model)
- Prochlorococcus marinus (strain MIT 9301): hemA, Glutamyl-tRNA reductase (A3PCH6; by sequence model)
- Prochlorococcus marinus (strain MIT 9303): hemA, Glutamyl-tRNA reductase (A2CAB8; by sequence model)
- Prochlorococcus marinus (strain MIT 9312): hemA, Glutamyl-tRNA reductase (Q31BA9; by sequence model)
- Prochlorococcus marinus (strain MIT 9313): hemA, Glutamyl-tRNA reductase (Q7V809; by sequence model)
- Prochlorococcus marinus (strain MIT 9515): hemA, Glutamyl-tRNA reductase (A2BW63; by sequence model)
- Prochlorococcus marinus (strain NATL1A): hemA, Glutamyl-tRNA reductase (A2C1K4; by sequence model)
- Prochlorococcus marinus (strain NATL2A): hemA, Glutamyl-tRNA reductase (Q46LG2; by sequence model)
- Prochlorococcus marinus (strain SARG / CCMP1375 / SS120): hemA, Glutamyl-tRNA reductase (Q7VCA1; by sequence model)
- Prochlorococcus marinus subsp. pastoris (strain CCMP1986 / NIES-2087 / MED4): hemA, Glutamyl-tRNA reductase (Q7V1T7; by sequence model)
- Prosthecochloris aestuarii (strain DSM 271 / SK 413): hemA, Glutamyl-tRNA reductase (B4S921; by sequence model)
- Proteus mirabilis (strain HI4320): hemA, Glutamyl-tRNA reductase (B4EVR6; by sequence model)
- Protochlamydia amoebophila (strain UWE25): hemA, Glutamyl-tRNA reductase (Q6MEC8; by sequence model)
- Pseudarthrobacter chlorophenolicus (strain ATCC 700700 / DSM 12829 / CIP 107037 / JCM 12360 / KCTC 9906 / NCIMB 13794 / A6) (Arthrobacter chlorophenolicus): hemA, Glutamyl-tRNA reductase (B8HBS2; by sequence model)
- Pseudoalteromonas atlantica (strain T6c / ATCC BAA-1087): hemA, Glutamyl-tRNA reductase (Q15SQ8; by sequence model)
- Pseudoalteromonas translucida (strain TAC 125): hemA, Glutamyl-tRNA reductase (Q3IK96; by sequence model)
- Pseudomonas aeruginosa (strain ATCC 15692 / DSM 22644 / CIP 104116 / JCM 14847 / LMG 12228 / 1C / PRS 101 / PAO1): hemA, Glutamyl-tRNA reductase (P42807; by sequence model)
- Pseudomonas aeruginosa (strain LESB58): hemA, Glutamyl-tRNA reductase (B7V0L2; by sequence model)
- Pseudomonas aeruginosa (strain UCBPP-PA14): hemA, Glutamyl-tRNA reductase (Q02G08; by sequence model)
- Pseudomonas entomophila (strain DSM 28517 / CCUG 61470 / CECT 7985 / L48): hemA, Glutamyl-tRNA reductase (Q1IEX2; by sequence model)
- Pseudomonas fluorescens (strain ATCC BAA-477 / NRRL B-23932 / Pf-5): hemA, Glutamyl-tRNA reductase (Q4K694; by sequence model)
- Pseudomonas fluorescens (strain Pf0-1): hemA, Glutamyl-tRNA reductase (Q3K6W8; by sequence model)
- Pseudomonas fluorescens (strain SBW25): hemA, Glutamyl-tRNA reductase (C3KDC5; by sequence model)
- Pseudomonas paraeruginosa (strain DSM 24068 / PA7) (Pseudomonas aeruginosa (strain PA7)): hemA, Glutamyl-tRNA reductase (A6VC62; by sequence model)
- Pseudomonas putida (strain ATCC 47054 / DSM 6125 / CFBP 8728 / NCIMB 11950 / KT2440): hemA, Glutamyl-tRNA reductase (Q88PW6; by sequence model)
- Pseudomonas putida (strain ATCC 700007 / DSM 6899 / JCM 31910 / BCRC 17059 / LMG 24140 / F1): hemA, Glutamyl-tRNA reductase (A5VYG4; by sequence model)
- Pseudomonas putida (strain GB-1): hemA, Glutamyl-tRNA reductase (B0KNE3; by sequence model)
- Pseudomonas putida (strain W619): hemA, Glutamyl-tRNA reductase (B1JEP7; by sequence model)
- Pseudomonas savastanoi pv. phaseolicola (strain 1448A / Race 6) (Pseudomonas syringae pv. phaseolicola (strain 1448A / Race 6)): hemA, Glutamyl-tRNA reductase (Q48MV5; by sequence model)
- Pseudomonas syringae pv. syringae (strain B728a): hemA, Glutamyl-tRNA reductase (Q4ZXW8; by sequence model)
- Pseudomonas syringae pv. tomato (strain ATCC BAA-871 / DC3000): hemA, Glutamyl-tRNA reductase (Q888C2; by sequence model)
- Psychrobacter arcticus (strain DSM 17307 / VKM B-2377 / 273-4): hemA, Glutamyl-tRNA reductase (Q4FVA9; by sequence model)
- Psychrobacter cryohalolentis (strain ATCC BAA-1226 / DSM 17306 / VKM B-2378 / K5): hemA, Glutamyl-tRNA reductase (Q1QED0; by sequence model)
- Psychrobacter sp. (strain PRwf-1): hemA, Glutamyl-tRNA reductase (A5WC75; by sequence model)
- Psychromonas ingrahamii (strain DSM 17664 / CCUG 51855 / 37): hemA, Glutamyl-tRNA reductase (A1SV88; by sequence model)
- Pyrobaculum aerophilum (strain ATCC 51768 / DSM 7523 / JCM 9630 / CIP 104966 / NBRC 100827 / IM2): hemA, Glutamyl-tRNA reductase (Q8ZYV6; by sequence model)
- Pyrobaculum arsenaticum (strain DSM 13514 / JCM 11321 / PZ6): hemA1, Glutamyl-tRNA reductase 1 (A4WJE1; by sequence model); hemA2, Glutamyl-tRNA reductase 2 (A4WN38; by sequence model)
- Pyrobaculum calidifontis (strain DSM 21063 / JCM 11548 / VA1): hemA1, Glutamyl-tRNA reductase 1 (A3MW83; by sequence model); hemA2, Glutamyl-tRNA reductase 2 (A3MXT2; by sequence model)
- Pyrobaculum islandicum (strain DSM 4184 / JCM 9189 / GEO3): hemA, Glutamyl-tRNA reductase (A1RQP7; by sequence model)
- Pyrobaculum neutrophilum (strain DSM 2338 / JCM 9278 / NBRC 100436 / V24Sta) (Thermoproteus neutrophilus): hemA, Glutamyl-tRNA reductase (B1YBN0; by sequence model)
- Ralstonia nicotianae (strain ATCC BAA-1114 / GMI1000) (Ralstonia solanacearum): hemA, Glutamyl-tRNA reductase (Q8XVD1; by sequence model)
- Renibacterium salmoninarum (strain ATCC 33209 / DSM 20767 / JCM 11484 / NBRC 15589 / NCIMB 2235): hemA, Glutamyl-tRNA reductase (A9WPH1; by sequence model)
- Rhodococcus erythropolis (strain PR4 / NBRC 100887): hemA, Glutamyl-tRNA reductase (C0ZUV4; by sequence model)
- Rhodococcus jostii (strain RHA1): hemA, Glutamyl-tRNA reductase (Q0SF26; by sequence model)
- Rhodococcus opacus (strain B4): hemA, Glutamyl-tRNA reductase (C1AZ44; by sequence model)
- Rhodopirellula baltica (strain DSM 10527 / NCIMB 13988 / SH1): hemA, Glutamyl-tRNA reductase (Q7UKZ2; by sequence model)
- Rhodospirillum rubrum (strain ATCC 11170 / ATH 1.1.1 / DSM 467 / LMG 4362 / NCIMB 8255 / S1): hemA, Glutamyl-tRNA reductase (Q2RWE2; by sequence model)
- Rippkaea orientalis (strain PCC 8801 / RF-1) (Cyanothece sp. (strain PCC 8801)): hemA, Glutamyl-tRNA reductase (B7K1R5; by sequence model)
- Roseiflexus castenholzii (strain DSM 13941 / HLO8): hemA, Glutamyl-tRNA reductase (A7NKU4; by sequence model)
- Roseiflexus sp. (strain RS-1): hemA, Glutamyl-tRNA reductase (A5UU33; by sequence model)
- Rubrobacter xylanophilus (strain DSM 9941 / JCM 11954 / NBRC 16129 / PRD-1): hemA, Glutamyl-tRNA reductase (Q1AUK2; by sequence model)
- Ruminiclostridium josui (Clostridium josui): hemA, Probable multifunctional siroheme biosynthesis protein HemA (Q59292; by sequence model)
- Ruthia magnifica subsp. Calyptogena magnifica: hemA, Glutamyl-tRNA reductase (A1AX01; by sequence model)
- Saccharolobus islandicus (strain L.S.2.15 / Lassen #1) (Sulfolobus islandicus): hemA, Glutamyl-tRNA reductase (C3MJ24; by sequence model)
- Saccharolobus islandicus (strain M.14.25 / Kamchatka #1) (Sulfolobus islandicus): hemA, Glutamyl-tRNA reductase (C3MYE2; by sequence model)
- Saccharolobus islandicus (strain M.16.27) (Sulfolobus islandicus): hemA, Glutamyl-tRNA reductase (C3MZS1; by sequence model)
- Saccharolobus islandicus (strain M.16.4 / Kamchatka #3) (Sulfolobus islandicus): hemA, Glutamyl-tRNA reductase (C4KJ02; by sequence model)
- Saccharolobus islandicus (strain Y.G.57.14 / Yellowstone #1) (Sulfolobus islandicus): hemA, Glutamyl-tRNA reductase (C3N844; by sequence model)
- Saccharolobus islandicus (strain Y.N.15.51 / Yellowstone #2) (Sulfolobus islandicus): hemA, Glutamyl-tRNA reductase (C3NF67; by sequence model)
- Saccharolobus solfataricus (strain ATCC 35092 / DSM 1617 / JCM 11322 / P2) (Sulfolobus solfataricus): hemA, Glutamyl-tRNA reductase (Q980U7; by sequence model)
- Saccharophagus degradans (strain 2-40 / ATCC 43961 / DSM 17024): hemA, Glutamyl-tRNA reductase (Q21FM2; by sequence model)
- Saccharopolyspora erythraea (strain ATCC 11635 / DSM 40517 / JCM 4748 / NBRC 13426 / NCIMB 8594 / NRRL 2338): hemA, Glutamyl-tRNA reductase (A4FPY4; by sequence model)
- Salinibacter ruber (strain DSM 13855 / M31): hemA, Glutamyl-tRNA reductase (Q2S2A5; by sequence model)
- Salinispora arenicola (strain CNS-205): hemA, Glutamyl-tRNA reductase (A8LZI9; by sequence model)
- Salinispora tropica (strain ATCC BAA-916 / DSM 44818 / JCM 13857 / NBRC 105044 / CNB-440): hemA, Glutamyl-tRNA reductase (A4X1U1; by sequence model)
- Salmonella agona (strain SL483): hemA, Glutamyl-tRNA reductase (B5F4H5; by sequence model)
- Salmonella arizonae (strain ATCC BAA-731 / CDC346-86 / RSK2980): hemA, Glutamyl-tRNA reductase (A9MPA0; by sequence model)
- Salmonella choleraesuis (strain SC-B67): hemA, Glutamyl-tRNA reductase (Q57NN4; by sequence model)
- Salmonella dublin (strain CT_02021853): hemA, Glutamyl-tRNA reductase (B5FU18; by sequence model)
- Salmonella enteritidis PT4 (strain P125109): hemA, Glutamyl-tRNA reductase (B5R3J8; by sequence model)
- Salmonella gallinarum (strain 287/91 / NCTC 13346): hemA, Glutamyl-tRNA reductase (B5R923; by sequence model)
- Salmonella heidelberg (strain SL476): hemA, Glutamyl-tRNA reductase (B4TKA5; by sequence model)
- Salmonella newport (strain SL254): hemA, Glutamyl-tRNA reductase (B4SUG3; by sequence model)
- Salmonella paratyphi A (strain AKU_12601): hemA, Glutamyl-tRNA reductase (B5BI74; by sequence model)
- Salmonella paratyphi A (strain ATCC 9150 / SARB42): hemA, Glutamyl-tRNA reductase (Q5PCR0; by sequence model)
- Salmonella paratyphi B (strain ATCC BAA-1250 / SPB7): hemA, Glutamyl-tRNA reductase (A9MW03; by sequence model)
- Salmonella schwarzengrund (strain CVM19633): hemA, Glutamyl-tRNA reductase (B4TXU3; by sequence model)
- Salmonella typhi: hemA, Glutamyl-tRNA reductase (P0A1Q7; by sequence model)
- Salmonella typhimurium (strain LT2 / SGSC1412 / ATCC 700720): hemA, Glutamyl-tRNA reductase (P0A1Q6; by sequence model)
- Serratia proteamaculans (strain 568): hemA, Glutamyl-tRNA reductase (A8GDA2; by sequence model)
- Shewanella amazonensis (strain ATCC BAA-1098 / SB2B): hemA, Glutamyl-tRNA reductase (A1S8R3; by sequence model)
- Shewanella baltica (strain OS155 / ATCC BAA-1091): hemA, Glutamyl-tRNA reductase (A3D0G0; by sequence model)
- Shewanella baltica (strain OS185): hemA, Glutamyl-tRNA reductase (A6WSF1; by sequence model)
- Shewanella baltica (strain OS195): hemA, Glutamyl-tRNA reductase (A9L2D5; by sequence model)
- Shewanella baltica (strain OS223): hemA, Glutamyl-tRNA reductase (B8E816; by sequence model)
- Shewanella denitrificans (strain OS217 / ATCC BAA-1090 / DSM 15013): hemA, Glutamyl-tRNA reductase (Q12QR9; by sequence model)
- Shewanella frigidimarina (strain NCIMB 400): hemA, Glutamyl-tRNA reductase (Q087I5; by sequence model)
- Shewanella halifaxensis (strain HAW-EB4): hemA, Glutamyl-tRNA reductase (B0TR28; by sequence model)
- Shewanella loihica (strain ATCC BAA-1088 / PV-4): hemA, Glutamyl-tRNA reductase (A3QH31; by sequence model)
- Shewanella oneidensis (strain ATCC 700550 / JCM 31522 / CIP 106686 / LMG 19005 / NCIMB 14063 / MR-1): hemA, Glutamyl-tRNA reductase (Q8EAR2; by sequence model)
- Shewanella pealeana (strain ATCC 700345 / ANG-SQ1): hemA, Glutamyl-tRNA reductase (A8H7A6; by sequence model)
- Shewanella piezotolerans (strain WP3 / JCM 13877): hemA, Glutamyl-tRNA reductase (B8CQV3; by sequence model)
- Shewanella putrefaciens (strain CN-32 / ATCC BAA-453): hemA, Glutamyl-tRNA reductase (A4Y3J7; by sequence model)
- Shewanella sediminis (strain HAW-EB3): hemA, Glutamyl-tRNA reductase (A8FYZ1; by sequence model)
- Shewanella sp. (strain ANA-3): hemA, Glutamyl-tRNA reductase (A0KT87; by sequence model)
- Shewanella sp. (strain MR-4): hemA, Glutamyl-tRNA reductase (Q0HFC7; by sequence model)
- Shewanella sp. (strain MR-7): hemA, Glutamyl-tRNA reductase (Q0HYK9; by sequence model)
- Shewanella sp. (strain W3-18-1): hemA, Glutamyl-tRNA reductase (A1RNE2; by sequence model)
- Shewanella woodyi (strain ATCC 51908 / MS32): hemA, Glutamyl-tRNA reductase (B1KDU4; by sequence model)
- Shigella boydii serotype 18 (strain CDC 3083-94 / BS512): hemA, Glutamyl-tRNA reductase (B2TZV8; by sequence model)
- Shigella boydii serotype 4 (strain Sb227): hemA, Glutamyl-tRNA reductase (Q31ZQ3; by sequence model)
- Shigella dysenteriae serotype 1 (strain Sd197): hemA, Glutamyl-tRNA reductase (Q32GZ7; by sequence model)
- Shigella flexneri: hemA, Glutamyl-tRNA reductase (Q83RP1; by sequence model)
- Shigella flexneri serotype 5b (strain 8401): hemA, Glutamyl-tRNA reductase (Q0T5I5; by sequence model)
- Shigella sonnei (strain Ss046): hemA, Glutamyl-tRNA reductase (Q3Z0S8; by sequence model)
- Shouchella clausii (strain KSM-K16) (Alkalihalobacillus clausii): hemA, Glutamyl-tRNA reductase (Q5WEP3; by sequence model)
- Sodalis glossinidius (strain morsitans): hemA, Glutamyl-tRNA reductase (Q2NRS3; by sequence model)
- Solibacter usitatus (strain Ellin6076): hemA, Glutamyl-tRNA reductase (Q022E5; by sequence model)
- Solidesulfovibrio magneticus (strain ATCC 700980 / DSM 13731 / RS-1) (Desulfovibrio magneticus): hemA, Glutamyl-tRNA reductase (C4XPF2; by sequence model)
- Sorangium cellulosum (strain So ce56) (Polyangium cellulosum (strain So ce56)): hemA, Glutamyl-tRNA reductase (A9FDP5; by sequence model)
- Staphylococcus aureus (strain COL): hemA, Glutamyl-tRNA reductase (Q5HFA0; by sequence model)
- Staphylococcus aureus (strain JH1): hemA, Glutamyl-tRNA reductase (A6U2E0; by sequence model)
- Staphylococcus aureus (strain JH9): hemA, Glutamyl-tRNA reductase (A5ITJ7; by sequence model)
- Staphylococcus aureus (strain MRSA252): hemA, Glutamyl-tRNA reductase (Q6GG33; by sequence model)
- Staphylococcus aureus (strain MSSA476): hemA, Glutamyl-tRNA reductase (Q6G8Q3; by sequence model)
- Staphylococcus aureus (strain MW2): hemA, Glutamyl-tRNA reductase (P64332; by sequence model)
- Staphylococcus aureus (strain Mu3 / ATCC 700698): hemA, Glutamyl-tRNA reductase (A7X393; by sequence model)
- Staphylococcus aureus (strain Mu50 / ATCC 700699): hemA, Glutamyl-tRNA reductase (P64330; by sequence model)
- Staphylococcus aureus (strain N315): hemA, Glutamyl-tRNA reductase (P64331; by sequence model)
- Staphylococcus aureus (strain NCTC 8325 / PS 47): hemA, Glutamyl-tRNA reductase (Q2FXQ9; by sequence model)
- Staphylococcus aureus (strain Newman): hemA, Glutamyl-tRNA reductase (A6QHK6; by sequence model)
- Staphylococcus aureus (strain USA300 / TCH1516): hemA, Glutamyl-tRNA reductase (A8Z2J3; by sequence model)
- Staphylococcus aureus (strain USA300): hemA, Glutamyl-tRNA reductase (Q2FG64; by sequence model)
- Staphylococcus aureus (strain bovine RF122 / ET3-1): hemA, Glutamyl-tRNA reductase (Q2YTB7; by sequence model)
- Staphylococcus carnosus (strain TM300): hemA, Glutamyl-tRNA reductase (B9DND0; by sequence model)
- Staphylococcus epidermidis (strain ATCC 12228 / FDA PCI 1200): hemA, Glutamyl-tRNA reductase (Q8CNY6; by sequence model)
- Staphylococcus epidermidis (strain ATCC 35984 / DSM 28319 / BCRC 17069 / CCUG 31568 / BM 3577 / RP62A): hemA, Glutamyl-tRNA reductase (Q5HNN1; by sequence model)
- Staphylococcus haemolyticus (strain JCSC1435): hemA, Glutamyl-tRNA reductase (Q4L711; by sequence model)
- Staphylococcus saprophyticus subsp. saprophyticus (strain ATCC 15305 / DSM 20229 / NCIMB 8711 / NCTC 7292 / S-41): hemA, Glutamyl-tRNA reductase (Q49YA4; by sequence model)
- Stenotrophomonas maltophilia (strain K279a): hemA, Glutamyl-tRNA reductase (B2FQ15; by sequence model)
- Stenotrophomonas maltophilia (strain R551-3): hemA, Glutamyl-tRNA reductase (B4SKS9; by sequence model)
- Streptococcus sanguinis (strain SK36): hemA, Glutamyl-tRNA reductase (A3CL77; by sequence model)
- Streptomyces avermitilis (strain ATCC 31267 / DSM 46492 / JCM 5070 / NBRC 14893 / NCIMB 12804 / NRRL 8165 / MA-4680): hemA, Glutamyl-tRNA reductase (Q82E77; by sequence model)
- Streptomyces coelicolor (strain ATCC BAA-471 / A3(2) / M145): hemA, Glutamyl-tRNA reductase (Q9WX15; by sequence model)
- Stutzerimonas stutzeri (strain A1501) (Pseudomonas stutzeri): hemA, Glutamyl-tRNA reductase (A4VPC0; by sequence model)
- Sulfolobus acidocaldarius (strain ATCC 33909 / DSM 639 / JCM 8929 / NBRC 15157 / NCIMB 11770): hemA, Glutamyl-tRNA reductase (Q4JAM9; by sequence model)
- Sulfurihydrogenibium sp. (strain YO3AOP1): hemA, Glutamyl-tRNA reductase (B2V771; by sequence model)
- Sulfurimonas denitrificans (strain ATCC 33889 / DSM 1251) (Thiomicrospira denitrificans (strain ATCC 33889 / DSM 1251)): hemA, Glutamyl-tRNA reductase (Q30S94; by sequence model)
- Sulfurisphaera tokodaii (strain DSM 16993 / JCM 10545 / NBRC 100140 / 7) (Sulfolobus tokodaii): hemA, Glutamyl-tRNA reductase (Q976H4; by sequence model)
- Sulfurovum sp. (strain NBC37-1): hemA, Glutamyl-tRNA reductase (A6Q7Y8; by sequence model)
- Synechococcus elongatus (strain ATCC 33912 / PCC 7942 / FACHB-805) (Anacystis nidulans R2): hemA, Glutamyl-tRNA reductase (Q31QY3; by sequence model)
- Synechococcus sp. (strain ATCC 27144 / PCC 6301 / SAUG 1402/1) (Anacystis nidulans): hemA, Glutamyl-tRNA reductase (Q5N3B4; by sequence model)
- Synechococcus sp. (strain CC9311): hemA, Glutamyl-tRNA reductase (Q0I9I2; by sequence model)
- Synechococcus sp. (strain CC9605): hemA, Glutamyl-tRNA reductase (Q3AK73; by sequence model)
- Synechococcus sp. (strain CC9902): hemA, Glutamyl-tRNA reductase (Q3AXK4; by sequence model)
- Synechococcus sp. (strain JA-2-3B'a(2-13)) (Cyanobacteria bacterium Yellowstone B-Prime): hemA, Glutamyl-tRNA reductase (Q2JJG8; by sequence model)
- Synechococcus sp. (strain JA-3-3Ab) (Cyanobacteria bacterium Yellowstone A-Prime): hemA, Glutamyl-tRNA reductase (Q2JWU6; by sequence model)
- Synechococcus sp. (strain RCC307): hemA, Glutamyl-tRNA reductase (A5GTE8; by sequence model)
- Synechococcus sp. (strain WH7803): hemA, Glutamyl-tRNA reductase (A5GLB0; by sequence model)
- Synechocystis sp. (strain ATCC 27184 / PCC 6803 / Kazusa): hemA, Glutamyl-tRNA reductase (P28463; by sequence model)
- Syntrophobacter fumaroxidans (strain DSM 10017 / MPOB): hemA, Glutamyl-tRNA reductase (A0LIM5; by sequence model)
- Syntrophotalea carbinolica (strain DSM 2380 / NBRC 103641 / GraBd1) (Pelobacter carbinolicus): hemA, Glutamyl-tRNA reductase (Q3A008; by sequence model)
- Syntrophus aciditrophicus (strain SB): hemA, Glutamyl-tRNA reductase (Q2LQU3; by sequence model)
- Teredinibacter turnerae (strain ATCC 39867 / T7901): hemA, Glutamyl-tRNA reductase (C5BSZ7; by sequence model)
- Thermobifida fusca (strain YX): hemA, Glutamyl-tRNA reductase (Q47LA6; by sequence model)
- Thermodesulfovibrio yellowstonii (strain ATCC 51303 / DSM 11347 / YP87): hemA, Glutamyl-tRNA reductase (B5YJZ3; by sequence model)
- Thermomicrobium roseum (strain ATCC 27502 / DSM 5159 / P-2): hemA, Glutamyl-tRNA reductase (B9L0Q1; by sequence model)
- Thermoplasma acidophilum (strain ATCC 25905 / DSM 1728 / JCM 9062 / NBRC 15155 / AMRC-C165): hemA, Glutamyl-tRNA reductase (Q9HKR0; by sequence model)
- Thermoplasma volcanium (strain ATCC 51530 / DSM 4299 / JCM 9571 / NBRC 15438 / GSS1): hemA, Glutamyl-tRNA reductase (Q97B68; by sequence model)
- Thermosipho melanesiensis (strain DSM 12029 / CIP 104789 / BI429): hemA, Glutamyl-tRNA reductase (A6LKW9; by sequence model)
- Thermosynechococcus vestitus (strain NIES-2133 / IAM M-273 / BP-1): hemA, Glutamyl-tRNA reductase (Q8DI53; by sequence model)
- Thermus thermophilus (strain ATCC 27634 / DSM 579 / HB8): hemA, Glutamyl-tRNA reductase (Q5SI68; by sequence model)
- Thermus thermophilus (strain ATCC BAA-163 / DSM 7039 / HB27): hemA, Glutamyl-tRNA reductase (Q72IJ0; by sequence model)
- Thiobacillus denitrificans (strain ATCC 25259 / T1): hemA, Glutamyl-tRNA reductase (Q3SG11; by sequence model)
- Trichlorobacter lovleyi (strain ATCC BAA-1151 / DSM 17278 / SZ) (Geobacter lovleyi): hemA, Glutamyl-tRNA reductase (B3E2H8; by sequence model)
- Trichodesmium erythraeum (strain IMS101): hemA, Glutamyl-tRNA reductase (Q117I4; by sequence model)
- Trichormus variabilis (strain ATCC 29413 / PCC 7937) (Anabaena variabilis): hemA, Glutamyl-tRNA reductase (Q3M6T2; by sequence model)
- Tropheryma whipplei (strain TW08/27) (Whipple's bacillus): hemA, Glutamyl-tRNA reductase (Q83H91; by sequence model)
- Tropheryma whipplei (strain Twist) (Whipple's bacillus): hemA, Glutamyl-tRNA reductase (Q83FI9; by sequence model)
- Verminephrobacter eiseniae (strain EF01-2): hemA, Glutamyl-tRNA reductase (A1WI55; by sequence model)
- Vesicomyosocius okutanii subsp. Calyptogena okutanii (strain HA): hemA, Glutamyl-tRNA reductase (A5CW97; by sequence model)
- Vibrio atlanticus (strain LGP32) (Vibrio splendidus (strain Mel32)): hemA, Glutamyl-tRNA reductase (B7VKH2; by sequence model)
- Vibrio campbellii (strain ATCC BAA-1116): hemA, Glutamyl-tRNA reductase (A7MY81; by sequence model)
- Vibrio cholerae serotype O1 (strain ATCC 39315 / El Tor Inaba N16961): hemA, Glutamyl-tRNA reductase (Q9KQ24; by sequence model)
- Vibrio cholerae serotype O1 (strain ATCC 39541 / Classical Ogawa 395 / O395): hemA, Glutamyl-tRNA reductase (A5F697; by sequence model)
- Vibrio cholerae serotype O1 (strain M66-2): hemA, Glutamyl-tRNA reductase (C3LPI5; by sequence model)
- Vibrio parahaemolyticus serotype O3:K6 (strain RIMD 2210633): hemA, Glutamyl-tRNA reductase (Q87RN5; by sequence model)
- Vibrio vulnificus (strain CMCP6): hemA, Glutamyl-tRNA reductase (Q8DFF8; by sequence model)
- Vibrio vulnificus (strain YJ016): hemA, Glutamyl-tRNA reductase (Q7MMY7; by sequence model)
- Wigglesworthia glossinidia brevipalpis: hemA, Glutamyl-tRNA reductase (Q8D2K8; by sequence model)
- Wolinella succinogenes (strain ATCC 29543 / DSM 1740 / CCUG 13145 / JCM 31913 / LMG 7466 / NCTC 11488 / FDC 602W) (Vibrio succinogenes): hemA, Glutamyl-tRNA reductase (Q7MBG5; by sequence model)
- Xanthomonas campestris pv. campestris (strain 8004): hemA, Glutamyl-tRNA reductase (Q4URB7; by sequence model)
- Xanthomonas campestris pv. campestris (strain ATCC 33913 / DSM 3586 / NCPPB 528 / LMG 568 / P 25): hemA, Glutamyl-tRNA reductase (Q8PC67; by sequence model)
- Xanthomonas campestris pv. campestris (strain B100): hemA, Glutamyl-tRNA reductase (B0RUA4; by sequence model)
- Xanthomonas citri pv. citri (strain 306): hemA, Glutamyl-tRNA reductase (Q8PNU4; by sequence model)
- Xanthomonas euvesicatoria pv. vesicatoria (strain 85-10) (Xanthomonas campestris pv. vesicatoria): hemA, Glutamyl-tRNA reductase (Q3BX06; by sequence model)
- Xanthomonas oryzae pv. oryzae (strain KACC10331 / KXO85): hemA, Glutamyl-tRNA reductase (Q5GWR0; by sequence model)
- Xanthomonas oryzae pv. oryzae (strain MAFF 311018): hemA, Glutamyl-tRNA reductase (Q2NZW3; by sequence model)
- Xanthomonas oryzae pv. oryzae (strain PXO99A): hemA, Glutamyl-tRNA reductase (B2SQN6; by sequence model)
- Xanthomonas phaseoli pv. phaseoli (Xanthomonas campestris pv. phaseoli): hemA, Glutamyl-tRNA reductase (P42808; by sequence model)
- Xylella fastidiosa (strain 9a5c): hemA, Glutamyl-tRNA reductase (Q9PA72; by sequence model)
- Xylella fastidiosa (strain M12): hemA, Glutamyl-tRNA reductase (B0U5Z2; by sequence model)
- Xylella fastidiosa (strain M23): hemA, Glutamyl-tRNA reductase (B2IA84; by sequence model)
- Xylella fastidiosa (strain Temecula1 / ATCC 700964): hemA, Glutamyl-tRNA reductase (Q87A18; by sequence model)
- Yersinia enterocolitica serotype O:8 / biotype 1B (strain NCTC 13174 / 8081): hemA, Glutamyl-tRNA reductase (A1JRU4; by sequence model)
- Yersinia pestis: hemA, Glutamyl-tRNA reductase (Q8ZEX9; by sequence model)
- Yersinia pestis (strain Pestoides F): hemA, Glutamyl-tRNA reductase (A4TJN8; by sequence model)
- Yersinia pestis bv. Antiqua (strain Angola): hemA, Glutamyl-tRNA reductase (A9QZ09; by sequence model)
- Yersinia pestis bv. Antiqua (strain Antiqua): hemA, Glutamyl-tRNA reductase (Q1C855; by sequence model)
- Yersinia pestis bv. Antiqua (strain Nepal516): hemA, Glutamyl-tRNA reductase (Q1CJK2; by sequence model)
- Yersinia pseudotuberculosis serotype I (strain IP32953): hemA, Glutamyl-tRNA reductase (Q66AX6; by sequence model)
- Yersinia pseudotuberculosis serotype O:1b (strain IP 31758): hemA, Glutamyl-tRNA reductase (A7FIG2; by sequence model)

Literature: PMID:7957167, PMID:8831980, PMID:12370189, PMID:12242396, PMID:7908550
